Organism: Homo sapiens
Source: TCDB, family

Members (6):
1. DGAT1, HHAT, MBOAT4, MBOAT7, PORCN, SOAT2

Category: Glycerol Uptake (GUP) or Membrane-bound Acyl Transferase (MBOAT)